pancreatic lipase-related protein 3
KEGG ortholog K14076
Symbol: PNLIPRP3, PLRP3
EC: 3.1.1.3

[Reactions catalysed]
- Triacylglycerol + H2O <=> 1,2-Diacyl-sn-glycerol + Fatty acid (R02250)
- 1,2-Diacyl-sn-glycerol + H2O <=> 1-Acylglycerol + Fatty acid (R02687)

[Pathways]
- Glycerolipid metabolism (map00561)
- Metabolic pathways (map01100)
- Biosynthesis of secondary metabolites (map01110)

[Modules]
- Acylglycerol degradation (M00098)

[Functional classification]
- Enzymes > 3. Hydrolases > 3.1  Acting on ester bonds > 3.1.1  Carboxylic-ester hydrolases > 3.1.1.3  triacylglycerol lipase

[Genes in model organisms]
- Homo sapiens (human): PNLIPRP3

[Cross-references]
- GO: 0004806
